# Orthoreovirus FAST protein
KEGG ortholog K24593
Symbol: p14
